Organism: Severe acute respiratory syndrome-related coronavirus
Assembly: Heterodimer

Components:
1. rep processed chain (Replicase polyprotein 1ab, UniProt P0C6X7-PRO_0000037317), 1 copy
2. rep processed chain (Replicase polyprotein 1ab, UniProt P0C6X7-PRO_0000037320), 1 copy

Disease: Severe acute respiratory syndrome (SARS) [EFO:0000694]: A viral respiratory infection caused by the SARS coronavirus. It is transmitted through close person-to-person contact. It is manifested with high fever, headache, dry cough and myalgias. It may progress to pneumonia and cause death.
EC: 3.1.13
Reactome: R-COV-9682545
PDB structures: 5c8s, 5c8t, 5c8u
Evidence: physical interaction evidence used in manual assertion (ECO:0000353); intact:EBI-25499834
References: PMID 29279395, PMID 26159422, PMID 31440227, PMID 18255185

Complex: SARS-CoV 3'-5' exoribonuclease proof-reading complex
Complex Portal accession: CPX-5707
Also called: SARS-CoV NSP14/NSP10 complex

The SARS-CoV coronavirus 3'-5' exoribonuclease complex which strictly targets double-stranded RNA and can also selectively remove a mismatched ribonucleotide at the 3'-end of a dsRNA substrate. Formation of the NSP10-NSP14 complex strongly enhances the exonuclease activity of the bifunctional NSP14 and enhances the fidelity of RNA synthesis by correcting nucleotide incorporation errors made by the RNA-dependent RNA polymerase. May bind to, and act with the nsp7/nsp8/nsp12 polymerase complex (CPX-5717). Proof-reading exonuclease activity may explain why coronaviruses have the largest RNA genomes known to date. Complex formation does not appear to effect the C-terminal N7-methyltransferase activity of NSP14 involved in RNA cap modification.

Properties: NSP10 forms a homododecamer in isolation. A flexible N-terminal domain of NSP14 forms the NSP10 docking site and induces conformational changes in the NSP14 that modulate the distance between the catalytic residues.

Gene Ontology: 3'-5'-exoribonuclease activity (GO:0000175); exoribonuclease complex (GO:1905354); double-stranded RNA binding (GO:0003725); viral RNA genome replication (GO:0039694)